Pathway figure: Proposed model of the non-genomic actions of 1,25 dihydroxyvitamin D3 (1,25 D) in the lungs infected with SARS-CoV-2
Paper: A Network-Based Analysis Reveals the Mechanism Underlying Vitamin D in Suppressing Cytokine Storm and Virus in SARS-CoV-2 Infection. Firoz Ahmed. Front Immunol. 2020;11:590459. PMC7756074, F7
Possible Homo sapiens genes, matched automatically to the figure's text: TNF, VDR, JAK1, TK2, STAT1, STAT2, IRF9, NFKB1
Possible Mus musculus genes, matched automatically to the figure's text: Ifna, Tnf, Vdr, Jak1, Tk2, Stat1, Stat2, Irf9, Nfkb1

Caption: The proposed model of the non-genomic actions of 1,25 dihydroxyvitamin D3 (1,25 D) in the lungs infected with SARS-CoV-2. The 1,25 D is a biologically active form of vitamin D that blocks the TNF induced NFkB1 activation. The 1,25 D binds with VDR and enhances the interaction between VDR-IKKβ, which prevents phosphorylation of IKKβ and formation of active IKK. Therefore, the degradation of IkB is blocked, resulting in preventing the translocation of NFkB1 to the nucleus. Consequently, the transcription and expression of NFkB1 target genes responsible for the cytokine storm are suppressed. In addition, 1,25 D enhances the IFN-α induced Jak-STAT signaling pathway. IFN-α activates the JAK1 and TYK2 signaling, which subsequently phosphorylate and activate the downstream targets STAT1 and STAT2. The 1,25 D binds with VDR and induces the dissociation between VDR-STAT1; thus, STAT1 is available for phosphorylation and formation of active TF complex ISGF3. The translocation of ISGF3 to the nucleus activates the transcription of interferon-stimulated genes (ISGs), which provide antiviral activity and reduce the SARS-CoV-2 load in cells. The figure was adapted from the WikiPathways (WP4341) www.wikipathways.org/instance/WP4341.
